Accumulation, Highly carboxylated porphyrins
Key event 846, AOP-Wiki

Level of organisation: Organ
Component: object porphyrins (CHEBI:26214), action increased
Upstream events: Inhibition, UROD
Downstream events: Uroporphyria
Taxa (evidence): rat (high), mouse (high), human (high), chicken (high), Japanese quail (high), herring gull (high)
Life stages: Juvenile (high), Adults (high)
Sex: Unspecific (moderate)

Part of:
- Aryl hydrocarbon receptor activation leading to uroporphyria (AOP 131, as key event)

How it works:
Under normal conditions, the heme biosynthesis pathway is tightly regulated and porphyrins (other than protoporphyrin) are only present in trace amounts[1]. However, when the regulatory process is disturbed, a variety of porphyrin precursors of heme accumulate in various organs including the liver and urinary and fecal excretion is elevated[2]). The pattern of porphyrin accumulation in chicken and rodents is similar following exposure to a variety of chemicals, and can be used to identify which enzyme in the heme pathway is predominately affected[1].

How it is measured or detected:
Methods that have been previously reviewed and approved by a recognized authority should be included in the Overview section above. All other methods, including those well established in the published literature, should be described here. Consider the following criteria when describing each method: 1. Is the assay fit for purpose? 2. Is the assay directly or indirectly (i.e. a surrogate) related to a key event relevant to the final adverse effect in question? 3. Is the assay repeatable? 4. Is the assay reproducible?
The hepatic and urinary/fecal porphyrin patters can be determined using a high-performance liquid chromatograph equipped with a fluorescence detector. Kennedy et al.[3] describe the method for tissue extraction and porphyrin quantification in detail, which is rapid and highly sensitive.

Taxonomic applicability:
Elevated porphyrins have been reported in mouse[4], rat[5], Japanese quail and chicken liver[6] and in clinical diagnosis of humans[2]. Elevated HCPs (highly carboxylated porphyrins) have been measured in Herring gulls from highly contaminated Great Lakes colonies[7].

References:
- ↑ 1.0 1.1 Marks, G. S., Powles, J., Lyon, M., McCluskey, S., Sutherland, E., and Zelt, D. (1987). Patterns of porphyrin accumulation in response to xenobiotics. Parallels between results in chick embryo and rodents. Ann. N. Y. Acad. Sci. 514, 113-127.
- ↑ Frank, J., and Poblete-Gutierrez, P. (2010) Porphyria cutanea tarda--when skin meets liver. Best. Pract. Res. Clin Gastroenterol. 24(5), 735-745.
- ↑ Kennedy, S. W., Wigfield, D. C., and Fox, G. A. (1986). Tissue porphyrin pattern determination by high-speed high-performance liquid chromatography. Anal. Biochem. 157 (1), 1-7.
-
Hahn, M. E., Gasiewicz, T. A., Linko, P., and Goldstein, J. A. (1988). The role of the Ah locus in hexachlorobenzene-induced porphyria. Studies in congenic C57BL/6J mice. Biochem. J. 254(1), 245-254.
-
Goldstein, J. A., Linko, P., and Bergman, H. (1982). Induction of porphyria in the rat by chronic versus acute exposure to 2,3,7,8-tetrachlorodibenzo-p-dioxin. Biochem. Pharmacol. 31(8), 1607-1613.
-
Miranda, C. L., Wang, J. L., Henderson, M. C., Carpenter, H. M., Nakaue, H. S., and Buhler, D. R. (1983). Studies on the porphyrinogenic action of 1,2,4-trichlorobenzene in birds. Toxicology 28(1-2), 83-92.
-
Kennedy, S. W., and Fox, G. A. (1990). Highly carboxylated porphyrins as a biomarker of polyhalogenated aromatic hydrocarbon exposure in wildlife: Confirmation of their presence in Great Lakes herring gull chicks in the early 1970s and important methodological details. Chemosphere 21(3), 407-415.